D-glycero-D-manno-heptose 7-phosphate biosynthesis in Salmonella newport (strain SL254)

Class: Carbohydrate biosynthesis

Sub-pathway: D-glycero-alpha-D-manno-heptose 7-phosphate and D-glycero-beta-D-manno-heptose 7-phosphate from sedoheptulose 7-phosphate
Step 1 of 1: Phosphoheptose isomerase, gene gmhA (SNSL254_A0349), UniProt B4SVV2, EC 5.3.1.28
  2 D-sedoheptulose 7-phosphate = D-glycero-alpha-D-manno-heptose 7-phosphate + D-glycero-beta-D-manno-heptose 7-phosphate [RHEA:27489]
  Cofactors: Zn(2+)
  Location: Cytoplasm
  Function: Catalyzes the isomerization of sedoheptulose 7-phosphate in D-glycero-D-manno-heptose 7-phosphate.
  Evidence for the pathway: by sequence model
